BirA regulon
Pediococcus pentosaceus ATCC 25745, RegPrecise 3

Biological process: Biotin biosynthesis
Effector: Biotin
Regulator family: BirA
Regulator locus tag: PEPE_1636
Regulog: BirA - Lactobacillaceae
Regulator type: Transcription factor
Regulation mode: repressor
Size: 2 genes in 1 operons
Method: comparative genomics reconstruction; positions are relative to the first gene's start codon

Regulated operons:
- bioY-birA. Site: ATAGTAACC-(16)-GGTTACTAT at -81 (score 8.6). Genes: bioY (PEPE_1637): Substrate-specific component BioY of biotin ECF transporter; birA (PEPE_1636): Biotin biosynthesis repressor; Biotin-protein ligase (EC 6.3.4.15).
